Regulatory effect of GPC3 on the WNT signaling pathway
Glypican-3: A New Target for Diagnosis and Treatment of Hepatocellular Carcinoma. Meng Guo, et al. J Cancer. 2020;11(8):2008-2021. PMC7052944, Figure 5

Candidate Homo sapiens genes, from OCR of the figure and alias matching: GPC3, RHOA, GSK3B, CTNNB1
